Curated chemical-gene interactions, Comparative Toxicogenomics Database (part 1 of 2)
Organism: Rattus norvegicus

The compound results in decreased expression of protein:
- Acta2, Actn4, Cfl1, Gpnmb, Mfge8, Msn, Myl12a, S100a10, S100a11, S100a6 (PMID 20403466)
- Il1b, Il6, Tgfb1, Tnf (PMID 16310260)
- Col1a1, Col3a1, Fn1 (PMID 11181017)
- Gap43, Th (PMID 20359859)
- Prkca, Prkcd (PMID 20668454)
- Mstn (PMID 16968467)
- Myc (PMID 21472269)
- Nppb (PMID 19650993)

The compound results in decreased expression of mRNA:
- Col1a1, Lox, Nppa, Timp1 (PMID 21216836)
- Il1b, Il6, Tgfb1, Tnf (PMID 16310260)
- Edn1, Mmp9 (PMID 18971572)
- Gap43, Th (PMID 20359859)
- Nos3, Ptgs1 (PMID 16741616)
- Adra1a (PMID 20668454)
- Adrb3 (PMID 17440824)
- Mstn (PMID 16968467)
- Nppb (PMID 19650993)
- Npr3 (PMID 11206715)

The compound results in increased expression of protein:
- Bax, Bcl2l1, Becn1 (PMID 20079142)
- Gja1, Gja4 (PMID 16448880)
- Hsph1, Txn1 (PMID 20403466)
- Cycs (PMID 18971572)
- Il10 (PMID 16310260)
- Il1rn (PMID 20017808)
- Nos3 (PMID 17559835)
- Nppa (PMID 11206715)
- Ryr2 (PMID 19620082)

The compound results in increased expression of mRNA:
- Adrb1, Adrb2, Gnas (PMID 20668454)
- Il10, Ppargc1a (PMID 18971572)
- Nppa, Nppb (PMID 11206715)
- Atp2a2 (PMID 15670758)
- Bcl2 (PMID 16780994)
- Gja1 (PMID 19478468)
- Nos3 (PMID 17559835)
- Sox2 (PMID 27288437)

The compound results in increased phosphorylation of protein:
- Akt1 (PMID 27288437)
- Gja1 (PMID 19478468)
- Nfatc4 (PMID 21472269)
- Nos3 (PMID 17559835)

The compound affects the expression of protein:
- Bcl2, Myc, Terf2, Tp53 (PMID 22000973)

The compound affects the localization of protein:
- Arrb2, Hpca (PMID 21078978)
- Gja1 (PMID 17445419)

The compound binds to protein:
- Adrb1, Adrb2 (PMID 2462161)

The compound results in decreased expression of:
- Bax (PMID 12973927)
- Mmp2 (PMID 20452391)

The compound results in increased activity of protein:
- Cat (PMID 16909474)
- Prkce (PMID 16782078)

The compound results in decreased phosphorylation of protein:
- Gata4 (PMID 21472269)
- Gja1 (PMID 16563290)

The compound results in decreased activity of protein:
- Mmp2, Mmp9 (PMID 16310260)

The compound results in decreased susceptibility to protein modified form:
- Agt (PMID 19183357)

The compound results in increased expression of:
- Nphs1 (PMID 20452391)

The compound results in decreased degradation of protein:
- Nppa (PMID 9421401)

Interactions in context:
- [Cyclosporine results in decreased activity of ABCB1 protein] which results in increased uptake of the compound (PMID 17609666)
- the compound inhibits the reaction [Colchicine results in decreased activity of ACE protein] (PMID 18992766)
- the compound inhibits the reaction [Carbon Tetrachloride results in increased expression of ACTA2 protein] (PMID 30254303)
- the compound inhibits the reaction [Ethanol results in increased expression of ACTA2 mRNA] (PMID 22413959)
- the compound inhibits the reaction [Ethanol results in increased expression of ACTA2 protein] (PMID 22413959)
- the compound inhibits the reaction [CGP 12177 binds to ADRB1 protein] (PMID 2462161)
- the compound inhibits the reaction [Dihydroalprenolol binds to ADRB1 protein] (PMID 2462161)
- the compound inhibits the reaction [CGP 12177 binds to ADRB2 protein] (PMID 2462161)
- the compound inhibits the reaction [Dihydroalprenolol binds to ADRB2 protein] (PMID 2462161)
- the compound inhibits the reaction [AGT protein affects the localization of RAC1 protein] (PMID 16940222)
- the compound inhibits the reaction [AGT protein results in increased abundance of Glycerol] (PMID 15741261)
- the compound inhibits the reaction [AGT protein results in increased abundance of Norepinephrine] (PMID 15741261)
- the compound inhibits the reaction [AGT protein results in increased abundance of Reactive Oxygen Species] (PMID 16940222)
- the compound inhibits the reaction [Losartan results in decreased susceptibility to AGT protein modified form] (PMID 19183357)
- [Losartan co-treated with the compound] results in decreased susceptibility to AGT protein modified form (PMID 21166975)
- Losartan inhibits the reaction [the compound results in decreased susceptibility to AGT protein modified form] (PMID 19183357)
- the compound inhibits the reaction [Cadmium Chloride results in increased secretion of ALPL protein] (PMID 37002251)
- ARRB2 promotes the reaction [the compound results in increased uptake of Calcium] (PMID 21078978)
- the compound inhibits the reaction [Hydrogen Peroxide results in decreased expression of ATP2A2 mRNA] (PMID 15670758)
- the compound inhibits the reaction [Hydrogen Peroxide results in decreased expression of ATP2A2 protein] (PMID 15670758)
- the compound inhibits the reaction [AVP protein results in increased import of and results in increased abundance of Calcium] (PMID 14711191)
- [[Oxygen deficiency co-treated with Glucose deficiency] results in increased susceptibility to the compound] which results in decreased expression of BAK1 mRNA (PMID 29122578)
- the compound inhibits the reaction [Doxorubicin results in increased expression of BAX mRNA] (PMID 15380674)
- the compound inhibits the reaction [Doxorubicin results in increased expression of BAX protein] (PMID 26036690)
- the compound inhibits the reaction [Potassium Dichromate results in increased expression of BAX protein] (PMID 25245570)
- the compound inhibits the reaction [Doxorubicin results in decreased expression of BCL2 mRNA] (PMID 15380674)
- the compound inhibits the reaction [Doxorubicin results in decreased expression of BCL2 protein] (PMID 26036690)
- the compound inhibits the reaction [Potassium Dichromate results in decreased expression of BCL2 protein] (PMID 25245570)
- capsazepine inhibits the reaction [the compound results in increased secretion of [CALCA protein co-treated with CALCB protein]] (PMID 14764656)
- the compound results in increased secretion of [CALCA protein co-treated with CALCB protein] (PMID 14764656)
- [the compound co-treated with aliskiren] inhibits the reaction [Isoproterenol results in increased expression of CAMK2D protein] (PMID 26982530)
- the compound inhibits the reaction [Isoproterenol results in increased expression of CAMK2D protein] (PMID 26982530)
- [the compound co-treated with aliskiren] inhibits the reaction [Isoproterenol results in increased expression of CASP3 protein] (PMID 26982530)
- the compound inhibits the reaction [Cisplatin results in increased activity of CASP3 protein] (PMID 21044617)
- the compound inhibits the reaction [Doxorubicin results in increased activity of CASP3 protein] (PMID 15380674)
- the compound inhibits the reaction [Doxorubicin results in increased expression of CASP3 protein] (PMID 26036690)
- the compound inhibits the reaction [Isoproterenol results in increased expression of CASP3 protein] (PMID 26982530)
- the compound inhibits the reaction [Potassium Dichromate results in increased cleavage of CASP3 protein] (PMID 25245570)
- the compound inhibits the reaction [Cadmium Chloride results in increased expression of CASP8 protein] (PMID 37002251)
- the compound inhibits the reaction [Arginine results in decreased activity of CAT protein] (PMID 32569593)
- the compound inhibits the reaction [Aspirin results in decreased activity of CAT protein] (PMID 32295429)
- the compound inhibits the reaction [Chlorpromazine results in decreased expression of CAT protein] (PMID 12010767)
- the compound inhibits the reaction [Haloperidol results in decreased expression of CAT protein] (PMID 12010767)
- the compound inhibits the reaction [Isoproterenol results in decreased expression of and results in decreased activity of CAT protein] (PMID 25496245)
- the compound inhibits the reaction [Potassium Dichromate results in decreased activity of CAT protein] (PMID 25245570)
- the compound inhibits the reaction [Carbon Tetrachloride results in decreased expression of CDH1 protein] (PMID 30254303)
- the compound inhibits the reaction [Isoproterenol results in increased expression of and results in increased secretion of [CKM protein binds to CKB protein]] (PMID 25496245)
- [the compound co-treated with aliskiren] inhibits the reaction [Isoproterenol results in increased expression of and results in increased secretion of CKM protein] (PMID 26982530)
- the compound inhibits the reaction [Isoproterenol results in increased expression of and results in increased secretion of CKM protein] (PMID 26982530)
- the compound inhibits the reaction [Ethanol results in increased expression of COL1A1 mRNA] (PMID 22413959)
- the compound inhibits the reaction [Norepinephrine results in increased expression of COL1A1 mRNA] (PMID 10722803, 19575289)
- the compound inhibits the reaction [[Sodium, Dietary co-treated with Dietary Fats] results in increased expression of COL1A1 mRNA] (PMID 11682445)
- the compound inhibits the reaction [Norepinephrine results in increased expression of COL3A1 mRNA] (PMID 10722803)
- the compound inhibits the reaction [[Sodium, Dietary co-treated with Dietary Fats] results in increased expression of COL3A1 mRNA] (PMID 11682445)
- the compound inhibits the reaction [Arginine results in increased expression of CRP protein] (PMID 32569593)
- CYP2C11 protein results in increased metabolism of the compound (PMID 29415952)
- CYP2D2 protein results in increased metabolism of the compound (PMID 29415952)
- CYP3A2 protein results in increased metabolism of the compound (PMID 29415952)
- CYP3A23-3A1 protein results in increased metabolism of the compound (PMID 29415952)
- the compound inhibits the reaction [EDN1 protein results in increased import of and results in increased abundance of Calcium] (PMID 14711191)
- [Irbesartan co-treated with the compound] results in decreased expression of F3 mRNA (PMID 21229253)
- [Irbesartan co-treated with the compound] results in decreased expression of F3 protein (PMID 21229253)
- the compound inhibits the reaction [Ethanol results in increased expression of FASN mRNA] (PMID 22413959)
- the compound inhibits the reaction [[Sodium, Dietary co-treated with Dietary Fats] results in increased expression of FN1 mRNA] (PMID 11682445)
- the compound inhibits the reaction [Streptozocin results in increased expression of FN1 protein] (PMID 12140129)
- acetovanillone promotes the reaction [the compound inhibits the reaction [Cadmium Chloride results in increased expression of FOXO3 mRNA]] (PMID 37002251)
- the compound inhibits the reaction [Cadmium Chloride results in increased expression of FOXO3 mRNA] (PMID 37002251)
- the compound promotes the reaction [acetovanillone inhibits the reaction [Cadmium Chloride results in increased expression of FOXO3 mRNA]] (PMID 37002251)
- the compound inhibits the reaction [Isoproterenol results in increased expression of and results in increased secretion of GOT1 protein] (PMID 25496245)
- the compound inhibits the reaction [Carbon Tetrachloride results in increased expression of GPT protein] (PMID 30254303)
- the compound inhibits the reaction [Isoproterenol results in increased expression of and results in increased secretion of GPT protein] (PMID 25496245)
- acetovanillone promotes the reaction [the compound inhibits the reaction [Cadmium Chloride results in decreased expression of HMOX1 protein]] (PMID 37002251)
- the compound inhibits the reaction [Cadmium Chloride results in decreased expression of HMOX1 protein] (PMID 37002251)
- the compound promotes the reaction [acetovanillone inhibits the reaction [Cadmium Chloride results in decreased expression of HMOX1 protein]] (PMID 37002251)
- the compound inhibits the reaction [Doxorubicin results in increased expression of IKBKB protein] (PMID 26036690)
- the compound inhibits the reaction [Arginine results in increased expression of IL1B protein] (PMID 32569593)
- the compound inhibits the reaction [Aspirin results in increased expression of IL1B protein] (PMID 32295429)
- the compound inhibits the reaction [Norepinephrine results in increased expression of IL1B mRNA] (PMID 10722803)
- acetovanillone promotes the reaction [the compound inhibits the reaction [Cadmium Chloride results in increased expression of IL6 protein]] (PMID 37002251)
- the compound inhibits the reaction [Aspirin results in increased expression of IL6 protein] (PMID 32295429)
- the compound inhibits the reaction [Cadmium Chloride results in increased expression of IL6 protein] (PMID 37002251)
- the compound inhibits the reaction [Norepinephrine results in increased expression of IL6 mRNA] (PMID 10722803, 11406463)
- the compound promotes the reaction [acetovanillone inhibits the reaction [Cadmium Chloride results in increased expression of IL6 protein]] (PMID 37002251)
- the compound binds to and results in decreased activity of KCNA5 protein (PMID 22146582)
- the compound inhibits the reaction [Cadmium Chloride results in increased expression of KEAP1 mRNA] (PMID 37002251)
- [[Oxygen deficiency co-treated with Glucose deficiency] results in increased susceptibility to the compound] which results in decreased expression of KLF13 mRNA (PMID 29122578)
- the compound inhibits the reaction [Norepinephrine results in increased phosphorylation of MAPK1 protein] (PMID 11054474)
- [Doxorubicin co-treated with the compound] results in increased phosphorylation of MAPK1 protein (PMID 16213474)
- the compound inhibits the reaction [Doxorubicin results in increased phosphorylation of MAPK14 protein] (PMID 16213474)
- the compound inhibits the reaction [Norepinephrine results in increased phosphorylation of MAPK3 protein] (PMID 11054474)
- [Doxorubicin co-treated with the compound] results in increased phosphorylation of MAPK3 protein (PMID 16213474)
- the compound inhibits the reaction [Carbon Tetrachloride results in decreased expression of MIR200A mRNA] (PMID 30254303)
- acetovanillone promotes the reaction [the compound inhibits the reaction [Cadmium Chloride results in increased expression of MLKL protein]] (PMID 37002251)
- the compound inhibits the reaction [Cadmium Chloride results in increased expression of MLKL protein] (PMID 37002251)
- the compound promotes the reaction [acetovanillone inhibits the reaction [Cadmium Chloride results in increased expression of MLKL protein]] (PMID 37002251)
- the compound inhibits the reaction [Doxorubicin results in increased expression of MMP2 mRNA] (PMID 16213474)
- the compound inhibits the reaction [Doxorubicin results in increased expression of MMP9 mRNA] (PMID 16213474)
- the compound inhibits the reaction [Arginine results in increased expression of MPO protein] (PMID 32569593)
- acetovanillone promotes the reaction [the compound inhibits the reaction [Cadmium Chloride results in decreased expression of NFE2L2 mRNA]] (PMID 37002251)
- the compound inhibits the reaction [Cadmium Chloride results in decreased expression of NFE2L2 mRNA] (PMID 37002251)
- the compound inhibits the reaction [Cadmium Chloride results in decreased expression of NFE2L2 protein] (PMID 37002251)
- the compound promotes the reaction [acetovanillone inhibits the reaction [Cadmium Chloride results in decreased expression of NFE2L2 mRNA]] (PMID 37002251)
- acetovanillone promotes the reaction [the compound inhibits the reaction [Cadmium Chloride results in decreased expression of NFKBIA protein]] (PMID 37002251)
- the compound inhibits the reaction [Cadmium Chloride results in decreased expression of NFKBIA protein] (PMID 37002251)
- the compound promotes the reaction [acetovanillone inhibits the reaction [Cadmium Chloride results in decreased expression of NFKBIA protein]] (PMID 37002251)
- acetovanillone promotes the reaction [the compound inhibits the reaction [Cadmium Chloride results in increased expression of NOS2 protein]] (PMID 37002251)
- the compound inhibits the reaction [Aspirin results in increased expression of NOS2 protein] (PMID 32295429)
- the compound inhibits the reaction [Cadmium Chloride results in increased expression of NOS2 protein] (PMID 37002251)
- the compound inhibits the reaction [Potassium Dichromate results in increased expression of NOS2 protein] (PMID 25245570)
- the compound promotes the reaction [acetovanillone inhibits the reaction [Cadmium Chloride results in increased expression of NOS2 protein]] (PMID 37002251)
- the compound inhibits the reaction [Doxorubicin results in increased expression of NOX1 mRNA] (PMID 16213474)
- the compound inhibits the reaction [Norepinephrine results in increased expression of NPPA mRNA] (PMID 10722803)
- the compound promotes the reaction [NPPA protein results in increased abundance of Cyclic GMP] (PMID 9421401)
- the compound inhibits the reaction [Doxorubicin results in increased expression of NPPB protein] (PMID 26036690)
- the compound inhibits the reaction [Doxorubicin results in increased expression of OLR1 mRNA] (PMID 16055083)
- the compound inhibits the reaction [Doxorubicin results in increased expression of OLR1 protein] (PMID 16055083)
- the compound inhibits the reaction [Hydrogen Peroxide results in increased expression of OLR1 mRNA] (PMID 16055083)
- the compound inhibits the reaction [Hydrogen Peroxide results in increased expression of OLR1 protein] (PMID 16055083)
- the compound inhibits the reaction [Norepinephrine results in increased activity of PGD mRNA] (PMID 1378361)
- the compound inhibits the reaction [Norepinephrine results in increased activity of PGD protein] (PMID 1378361)
- the compound inhibits the reaction [Ethanol results in decreased expression of PPARA mRNA] (PMID 22413959)
- the compound inhibits the reaction [Arginine results in increased expression of PTAFR mRNA] (PMID 32569593)
- the compound inhibits the reaction [Aspirin results in increased expression of PTGS2 protein] (PMID 32295429)
- the compound inhibits the reaction [Arginine results in increased expression of REG3B mRNA] (PMID 32569593)
- acetovanillone promotes the reaction [the compound inhibits the reaction [Cadmium Chloride results in increased expression of RELA protein]] (PMID 37002251)
- the compound inhibits the reaction [Arginine results in increased expression of RELA protein] (PMID 32569593)
- the compound inhibits the reaction [Cadmium Chloride results in increased expression of RELA protein] (PMID 37002251)
- the compound inhibits the reaction [Carbon Tetrachloride results in increased phosphorylation of RELA protein] (PMID 30254303)
- the compound inhibits the reaction [Doxorubicin results in increased expression of RELA protein] (PMID 26036690)
- the compound inhibits the reaction [Potassium Dichromate affects the localization of RELA protein] (PMID 25245570)
- the compound promotes the reaction [acetovanillone inhibits the reaction [Cadmium Chloride results in increased expression of RELA protein]] (PMID 37002251)
- [aliskiren co-treated with the compound] inhibits the reaction [Isoproterenol results in increased activity of REN protein] (PMID 26982530)
- the compound inhibits the reaction [Isoproterenol results in increased activity of REN protein] (PMID 26982530)
- acetovanillone promotes the reaction [the compound inhibits the reaction [Cadmium Chloride results in increased expression of RIPK1 protein]] (PMID 37002251)
- the compound inhibits the reaction [Cadmium Chloride results in increased expression of RIPK1 protein] (PMID 37002251)
- the compound promotes the reaction [acetovanillone inhibits the reaction [Cadmium Chloride results in increased expression of RIPK1 protein]] (PMID 37002251)
- acetovanillone promotes the reaction [the compound inhibits the reaction [Cadmium Chloride results in increased expression of RIPK3 protein]] (PMID 37002251)
- the compound inhibits the reaction [Cadmium Chloride results in increased expression of RIPK3 protein] (PMID 37002251)
- the compound promotes the reaction [acetovanillone inhibits the reaction [Cadmium Chloride results in increased expression of RIPK3 protein]] (PMID 37002251)
- the compound promotes the reaction [Perindopril results in increased expression of RYR2 protein] (PMID 19620082)
- Perindopril promotes the reaction [the compound results in increased expression of RYR2 protein] (PMID 19620082)

Compound: Carvedilol (MeSH D000077261)
